Bile acid synthesis in Homo sapiens (part 2 of 2)
Subsystem of Swainston2016 - Reconstruction of human metabolic network (Recon 2.2) (BioModels MODEL1603150001), a genome-scale metabolic model of Homo sapiens. It holds 125 reactions and 43 genes.

- ATP(4-) + taurine + lithocholate <=> proton + AMP(2-) + diphosphate(3-) + taurolithocholate in the peroxisome. RE2637 (EC 2.3.1.65), encoded by BAAT. PMID 11980911.
- glycine + ATP(4-) + lithocholate <=> proton + AMP(2-) + diphosphate(3-) + glycolithocholate in the peroxisome. RE2638 (EC 2.3.1.65), encoded by BAAT. PMID 11980911.
- 0.5 dioxygen + 3alpha,7alpha-dihydroxy-5beta-cholestan-26-oyl-CoA => 3alpha,7alpha-dihydroxy-5beta-cholest-24-enoyl-CoA + water in the peroxisome. alpha-methylacyl-CoA racemase (reductase) (EC 5.1.99.4), encoded by AMACR. should be analogous to AMACRp as per KEGG - in this case: reductase not a racemase NJ
- 0.5 dioxygen + 3alpha,7alpha-dihydroxy-5beta-cholest-24-enoyl-CoA + FADH2(2-) => FAD + 3alpha,7alpha,24-trihydroxy-5beta-cholestan-26-oyl-CoA in the peroxisome. acyl-Coenzyme A oxidase 2, branched chain (EC 1.3.3.6), encoded by ACOX2. PMID 11181649. noted in uniprot to have FAD as cofactor - further reaction specific lit evidence not found to support or contradict, see Baumgart et al PNAS (1996) 93: 13748-13753 analog as per KEGG added NJ
- water + NADP(3-) + 3alpha,7alpha-dihydroxy-5beta-cholest-24-enoyl-CoA => proton + NADPH(4-) + 3alpha,7alpha-dihydroxy-24-oxo-5beta-cholestan-26-oyl-CoA in the peroxisome. hydroxysteroid (17-beta) dehydrogenase 4, encoded by HSD17B4. see Russell bile acid synthesis review paper in human recon citation db adamanski et al Steroids (1997) 62:159 notes cofactor NADP/NADPH use
- proton + dioxygen + 3alpha,7alpha,12alpha-trihydroxy-5beta-cholest-24-en-26-oyl-CoA + NADPH(4-) => water + NADP(3-) + 3alpha,7alpha,12alpha-trihydroxy-24-oxo-5beta-cholestan-26-oyl-CoA(4-) in the peroxisome. hydroxysteroid (17-beta) dehydrogenase 4, encoded by HSD17B4. see Russell bile acid synthesis review paper in human recon citation db adamanski et al Steroids (1997) 62:159 notes cofactor NADP/NADPH use
- coenzyme A(4-) + ATP(4-) + 3alpha,7alpha,12alpha-trihydroxy-5beta-cholestan-26-oic acid => (25R)-3alpha,7alpha,12alpha-trihydroxy-5beta-cholestan-26-oyl-CoA(4-) + AMP(2-) + diphosphate(3-) in the peroxisome. Very-long-chain-fatty-acid-CoA ligase (EC 6.2.1.7), encoded by SLC27A2. from uniprot and lit - see human recon lit refs divalent cation requirement - unclear which one, reaction inhibited in the presence of EDTA (may just be MgATP or MgATP) - see Kelley and Vessey Biochimica et Biophysica Acta (1994) 1209: 51-55 temporarily will have H+ balance reaction NJ
- (25R)-3alpha,7alpha,12alpha-trihydroxy-5beta-cholestan-26-oyl-CoA(4-) => (25S)-3alpha,7alpha,12alpha-trihydroxy-5beta-cholestanoyl-CoA in the peroxisome. alpha-methylacyl-CoA racemase (EC 5.1.99.4), encoded by AMACR. see Russell bile acid biosynthesis review uniprot NJ
- dioxygen + FADH2(2-) + (25S)-3alpha,7alpha,12alpha-trihydroxy-5beta-cholestanoyl-CoA => FAD + 2 water + 3alpha,7alpha,12alpha-trihydroxy-5beta-cholest-24-en-26-oyl-CoA in the peroxisome. acyl-Coenzyme A oxidase 2, branched chain (EC 1.3.3.6), encoded by ACOX2. noted in uniprot to have FAD as cofactor - further reaction specific lit evidence not found to support or contradict, see Baumgart et al PNAS (1996) 93: 13748-13753 NJ
- water + 3alpha,7alpha,12alpha-trihydroxy-5beta-cholest-24-en-26-oyl-CoA => 3alpha,7alpha,12alpha,24-tetrahydroxy-5beta-cholestan-26-oyl-CoA in the peroxisome. (24R,25R)-3alpha,7alpha,12alpha,24-tetrahydroxy-5beta-cholestanoyl- CoA hydro-lyase Bile acid biosynthesis EC:4.2.1.107, encoded by HSD17B4. PMID 11330072.
- NAD(1-) + 3alpha,7alpha,12alpha,24-tetrahydroxy-5beta-cholestan-26-oyl-CoA => proton + NADH(2-) + 3alpha,7alpha,12alpha-trihydroxy-24-oxo-5beta-cholestan-26-oyl-CoA(4-) in the peroxisome. hydroxysteroid (17-beta) dehydrogenase 4  Bile acid biosynthesis EC:1.1.1.35, encoded by HSD17B4. PMID 11330072.
- 2 proton + chenodeoxycholoyl-CoA + propionyl-CoA(4-) + 2 NADH(2-) => coenzyme A(4-) + water + 3alpha,7alpha-dihydroxy-5beta-cholestan-26-oyl-CoA + 2 NAD(1-) in the peroxisome. Propanoyl-CoA:acetyl-CoA C-acyltransferase Bile acid biosynthesis EC:2.3.1.16, encoded by ACAA1. PMID 1121274, 12543708, 3746130, 6378901.
- water + choloyl-CoA(4-) <=> proton + coenzyme A(4-) + Cholate c in the peroxisome. RE1834 (EC 3.1.2.2), encoded by ACOT8 or ACOT4 or BAAT. PMID 10817395, 10944470, 11454857, 11673457. IT - fixed proton
- water + chenodeoxycholoyl-CoA <=> proton + coenzyme A(4-) + chenodeoxycholate in the peroxisome. RE1835 (EC 3.1.2.2), encoded by ACOT8 or ACOT4 or BAAT. PMID 10817395, 10944470, 11454857, 11673457. IT - fixed proton
- taurine + chenodeoxycholoyl-CoA <=> coenzyme A(4-) + taurochenodeoxycholate in the peroxisome. RE1845 (EC 2.3.1.65), no gene assigned. PMID 11980911. IT - removed 1 h[c] from compEHMN reaction as they were not necessary
- water + propionyl-CoA(4-) <=> proton + coenzyme A(4-) + propionate in the peroxisome. RE2649 (EC 3.1.2.2), encoded by ACOT8 or ACOT4 or BAAT. PMID 11013297. IT - fixed proton
- dioxygen + (25R)-3alpha,7alpha,12alpha-trihydroxy-5beta-cholestan-26-oyl-CoA(4-) => hydrogen peroxide + 3alpha,7alpha,12alpha-trihydroxy-5beta-cholest-24-en-26-oyl-CoA in the peroxisome. acyl-Coenzyme A dehydrogenase family, member 9  Bile acid biosynthesis EC:1.3.3.6, encoded by ACOX3 or ACOX1. PMID 11356170, 8943006.
- choloyl-CoA(4-) + taurine => coenzyme A(4-) + taurocholate in the peroxisome. bile acid Coenzyme A: amino acid N-acyltransferase (EC 2.3.1.65), encoded by BAAT. glycine or taurine as substrates, produces glycocholic or taurocholic acids respectively NJ
- dioxygen + proton + NADPH(4-) + cholesterol => water + NADP(3-) + 25-hydroxycholesterol in the endoplasmic reticulum. cholesterol 25-hydroxylase, encoded by CH25H.
- NADP(3-) + 20-hydroxycholesterol => proton + NADPH(4-) + 7alpha-hydroxycholest-4-en-3-one in the endoplasmic reticulum. hydroxy-delta-5-steroid dehydrogenase, 3 beta- and steroid delta-isomerase 7 (EC 1.1.1.181), encoded by HSD3B7.
- dioxygen + proton + NADPH(4-) + (24S)-24-hydroxycholesterol => water + NADP(3-) + (24S)-7alpha,24-dihydroxycholesterol in the endoplasmic reticulum. oxysterol 7-alpha-hydroxylase (EC 1.14.13.99), encoded by CYP2B6 and POR. NJ - by analogy/similarity to xol hydrolase reactions (NADPH w/ O2 - NADH also noted to be cofactor if needed)
- NADP(3-) + 25-hydroxycholesterol <=> proton + NADPH(4-) + 7alpha-hydroxycholest-4-en-3-one in the endoplasmic reticulum. Cholest-5-ene-3beta,7alpha-diol:NAD+ 3-oxidoreductase Bile acid biosynthesis EC:1.1.1.181, encoded by HSD3B7. PMID 12679481.
- dioxygen + proton + NADPH(4-) + cholesterol => water + NADP(3-) + (24S)-24-hydroxycholesterol in the endoplasmic reticulum. cytochrome P450, family 46, subfamily A, polypeptide 1 (EC 1.14.13.98), encoded by CYP2B6 and POR.
- water + NADP(3-) + Cholate c => dioxygen + proton + NADPH(4-) + deoxycholate in the endoplasmic reticulum. RE2112, encoded by CYP7A1. PMID 11344576, 12393855.
- dioxygen + proton + NADPH(4-) + cholesterol => water + NADP(3-) + 20-hydroxycholesterol in the endoplasmic reticulum. cytochrome P450, family 7, subfamily A, polypeptide 1 (EC 1.14.13.17), encoded by CYP7A1.
- NAD(1-) + 20-hydroxycholesterol <=> proton + NADH(2-) + 7alpha-hydroxycholest-4-en-3-one in the endoplasmic reticulum. RE1796 (EC 5.3.3.1), encoded by HSD3B7. PMID 10599696, 11067870, 11454857, 1401999.
- dioxygen + proton + NADH(2-) + 7alpha-hydroxycholest-4-en-3-one => water + NAD(1-) + 7alpha,12alpha-dihydroxycholest-4-en-3-one in the endoplasmic reticulum. sterol 12-alpha-hydroxylase (nadh), encoded by CYP8B1. NJ - added, substrates by analogy to other xol hydroxylase reactions (NADH and NADPH can both be used)
- NAD(1-) + 26-hydroxycholesterol <=> proton + NADH(2-) + 7alpha-hydroxycholest-4-en-3-one in the endoplasmic reticulum. RE2814, no gene assigned.
- 2 proton + NADH(2-) + 3alpha,7alpha,12alpha-trihydroxy-5beta-cholestan-26-oic acid <=> water + NAD(1-) + 3alpha,7alpha,12alpha-trihydroxy-5beta-cholestan-26-al in the endoplasmic reticulum. RE3346 (EC 1.2.1.3), encoded by ALDH3A2 or ALDH3A1. PMID 1591235.
- dioxygen + proton + NADPH(4-) + 7alpha-hydroxycholest-4-en-3-one => water + NADP(3-) + 7alpha,12alpha-dihydroxycholest-4-en-3-one in the endoplasmic reticulum. sterol 12-alpha-hydroxylase (EC 1.14.13.95), encoded by CYP8B1. NJ - added, substrates by analogy to other xol hydroxylase reactions (NADH and NADPH can both be used)
- NADP(3-) + 5beta-cholestane-3alpha,7alpha,12alpha,24S,25-pentol <=> proton + NADPH(4-) + 3alpha,7alpha,12alpha,25-tetrahydroxy-5beta-cholestane-24-one in the endoplasmic reticulum. RE2633, encoded by CYP3A7 and POR. PMID 10706592, 9931427.
- dioxygen + proton + NADPH(4-) + 25-hydroxycholesterol => water + NADP(3-) + 7alpha,25-dihydroxycholesterol in the endoplasmic reticulum. oxysterol 7alpha-hydroxylase (EC 1.14.13.100), encoded by CYP1A2 and POR. NJ - added, substrates by analogy to other xol hydroxylase reactions (NADH in general can be used in place of NADPH)
- dioxygen + proton + NADPH(4-) + 26-hydroxycholesterol => water + NADP(3-) + 7alpha,26-dihydroxycholesterol in the endoplasmic reticulum. oxysterol 7alpha-hydroxylase (EC 1.14.13.17), encoded by CYP1A2 and POR. NJ - substrates by similarity/analogy to hydroxylase reactions (literature notes NADH can often be used in place of NADPH)
- dioxygen + proton + NADPH(4-) + 5beta-cholestane-3alpha,7alpha,12alpha-triol => water + NADP(3-) + 5beta-cholestane-3alpha,7alpha,12alpha,25-tetrol in the endoplasmic reticulum. RE1806 (EC 1.14.13.67), encoded by CYP3A7 and POR. PMID 10706592, 11454857, 9931427.
- dioxygen + proton + NADPH(4-) + 5beta-cholestane-3alpha,7alpha,12alpha,25-tetrol => water + NADP(3-) + 5beta-cholestane-3alpha,7alpha,12alpha,24S,25-pentol in the endoplasmic reticulum. RE1808, no gene assigned. PMID 11454857.
- dioxygen + proton + NADPH(4-) + 5beta-cholestane-3alpha,7alpha,12alpha,25-tetrol => water + NADP(3-) + 5beta-cholestane-3alpha,7alpha,12alpha,23,25-pentol in the endoplasmic reticulum. RE1809 (EC 1.14.13.67), encoded by CYP3A7 and POR. PMID 10706592, 11454857, 9931427.
- dioxygen + proton + NADPH(4-) + 5beta-cholestane-3alpha,7alpha,12alpha,25-tetrol => water + NADP(3-) + 5beta-cholestane-3alpha,7alpha,12alpha,24R,25-pentol in the endoplasmic reticulum. RE1811 (EC 1.14.13.67), encoded by CYP3A7 and POR. PMID 10706592, 11454857, 9931427.
- dioxygen + proton + NADPH(4-) + 5beta-cholestane-3alpha,7alpha,12alpha,25-tetrol => water + NADP(3-) + 5beta-cholestane-3alpha,7alpha,12alpha,25,27-pentol in the endoplasmic reticulum. RE1812 (EC 1.14.13.67), encoded by CYP3A7 and POR. PMID 10706592, 11454857, 9931427.
- dioxygen + proton + NADPH(4-) + lithocholate => water + NADP(3-) + deoxycholate in the endoplasmic reticulum. RE2636, encoded by CYP8B1 and POR. PMID 11980911.
- water [endoplasmic reticulum] + ATP(4-) [endoplasmic reticulum] + 7alpha,12alpha-dihydroxycholest-4-en-3-one [endoplasmic reticulum] => 7alpha,12alpha-dihydroxycholest-4-en-3-one [cytoplasm] + ADP(3-) [endoplasmic reticulum] + proton [endoplasmic reticulum] + hydrogenphosphate [endoplasmic reticulum]. Active transport, no gene assigned. PMID 12543708.
- proton + NADPH(4-) + dioxygen + 5beta-cholestane-3alpha,7alpha,12alpha-triol => water + NADP(3-) + 5beta-cholestane-3alpha,7alpha,12alpha,26-tetrol in the mitochondrion. 5-beta-cholestane-3-alpha,7-alpha,12-alpha-triol 27-hydroxylase (EC 1.14.13.15), encoded by CYP27A1. from uniprot NJ
- NADP(3-) + 5beta-cholestane-3alpha,7alpha,12alpha,26-tetrol => proton + NADPH(4-) + 3alpha,7alpha,12alpha-trihydroxy-5beta-cholestan-26-al in the mitochondrion. 5-beta-cholestane-3-alpha,7-alpha,12-alpha-triol 27-hydroxylase (EC 1.14.13.15), encoded by CYP27A1. from uniprot Russell - bile acid biosynthesis review paper in human recon citation db NJ
- NADPH(4-) + dioxygen + 3alpha,7alpha,12alpha-trihydroxy-5beta-cholestan-26-al => water + NADP(3-) + 3alpha,7alpha,12alpha-trihydroxy-5beta-cholestan-26-oic acid in the mitochondrion. 5-beta-cholestane-3-alpha,7-alpha,12-alpha-triol 27-hydroxylase (EC 1.14.13.15), encoded by CYP27A1. from uniprot NJ
- water + NADP(3-) + 3alpha,7alpha-dihydroxy-5beta-cholestan-26-al <=> 2 proton + NADPH(4-) + 3alpha,7alpha-dihydroxy-5beta-cholestan-26-oic acid in the mitochondrion. RE1807, encoded by CYP27A1. PMID 9660774.
- proton + NADPH(4-) + dioxygen + 5beta-cholestane-3alpha,7alpha-diol => water + NADP(3-) + 5beta-cholestane-3alpha,7alpha,26-triol in the mitochondrion. 5-beta-cytochrome P450, family 27, subfamily A, polypeptide 1 (EC 1.14.13.15), encoded by CYP27A1. from uniprot NJ
- NADP(3-) + 26-hydroxycholesterol <=> proton + NADPH(4-) + 3beta-hydroxy-5-cholestenal in the mitochondrion. RE1827, encoded by CYP27A1. PMID 9660774.
- water + NADP(3-) + 3beta-hydroxy-5-cholestenal <=> 2 proton + NADPH(4-) + 3beta-hydroxy-5-cholestene-27-oate in the mitochondrion. RE1830, encoded by CYP27A1. PMID 9660774.
- proton + NADPH(4-) + dioxygen + 3beta-hydroxy-5-cholestene-27-oate => water + NADP(3-) + 3beta,7alpha-dihydroxy-5-cholestenoate in the mitochondrion. RE1828, encoded by CYP27A1. PMID 9660774.
- NADP(3-) + 3beta,7alpha-dihydroxy-5-cholestenoate <=> proton + NADPH(4-) + 7alpha-hydroxy-3-oxo-4-cholestenoic acid anion in the mitochondrion. RE1829, encoded by CYP27A1. PMID 9660774.
- proton + NADPH(4-) + dioxygen + 5beta-cholestane-3alpha,7alpha,26-triol => 2 water + NADP(3-) + 3alpha,7alpha-dihydroxy-5beta-cholestan-26-al in the mitochondrion. 5-beta-cytochrome P450, family 27, subfamily A, polypeptide 1 (EC 1.14.13.15), encoded by CYP27A1. from uniprot NJ
- water + NADP(3-) + 3alpha,7alpha,12alpha-trihydroxy-5beta-cholestan-26-al <=> 2 proton + NADPH(4-) + 3alpha,7alpha,12alpha-trihydroxy-5beta-cholestan-26-oic acid in the mitochondrion. RE2626, encoded by CYP27A1. PMID 9210654, 9660774.
- NADPH(4-) + dioxygen + 3alpha,7alpha-dihydroxy-5beta-cholestan-26-al => water + NADP(3-) + 3alpha,7alpha-dihydroxy-5beta-cholestan-26-oic acid in the mitochondrion. Cytochrome P450 27 (EC 1.14.13.15), encoded by CYP27A1. from uniprot NJ
- proton + NADPH(4-) + dioxygen + cholesterol => water + NADP(3-) + 26-hydroxycholesterol in the mitochondrion. Cytochrome P450 27 (EC 1.14.13.15), encoded by CYP27A1.
- NAD(1-) + 26-hydroxycholesterol <=> proton + NADH(2-) + 7alpha-hydroxycholest-4-en-3-one in the mitochondrion. RE2814, no gene assigned.
- NAD(1-) + 20-hydroxycholesterol <=> proton + NADH(2-) + 7alpha-hydroxycholest-4-en-3-one in the mitochondrion. RE1796 (EC 5.3.3.1), encoded by HSD3B1 or HSD3B2. PMID 10599696, 11067870, 11454857, 1401999.
- NAD(1-) + 5beta-cholestane-3alpha,7alpha,26-triol <=> proton + NADH(2-) + 3alpha,7alpha-dihydroxy-5beta-cholestan-26-al in the mitochondrion. RE1804, encoded by CYP27A1. PMID 9660774.
- NAD(1-) + 5beta-cholestane-3alpha,7alpha,12alpha,26-tetrol <=> proton + NADH(2-) + 3alpha,7alpha,12alpha-trihydroxy-5beta-cholestan-26-al in the mitochondrion. RE2625, encoded by CYP27A1. PMID 9660774.
- 2 proton + NADH(2-) + 3alpha,7alpha,12alpha-trihydroxy-5beta-cholestan-26-oic acid => water + NAD(1-) + 3alpha,7alpha,12alpha-trihydroxy-5beta-cholestan-26-al in the mitochondrion. RE3346 (EC 1.2.1.3), encoded by ALDH2 or ALDH1B1 or ALDH7A1. PMID 1591235.
- 2 proton + 2 NADPH(4-) + 7alpha-hydroxycholest-4-en-3-one => 2 NADP(3-) + 5beta-cholestane-3alpha,7alpha-diol in the mitochondrion. RE1810 (EC 1.1.1.50), no gene assigned. PMID 11454857.
- proton + NADPH(4-) + dioxygen + 5beta-cholestane-3alpha,7alpha-diol => water + NADP(3-) + 5beta-cholestane-3alpha,7alpha,27-triol in the mitochondrion. RE1826, encoded by CYP27A1. PMID 11454857.
- proton + 2 NADPH(4-) + 2 dioxygen + 7alpha,26-dihydroxycholesterol => 3 water + 2 NADP(3-) + 3beta,7alpha-dihydroxy-5-cholestenoate in the mitochondrion. RE2632, encoded by CYP27A1. PMID 9660774.
- proton + NADPH(4-) + dioxygen + 5beta-cholestane-3alpha,7alpha,12alpha,26-tetrol => water + NADP(3-) + 5beta-cholestane-3alpha,7alpha,12alpha,27,27-pentaol in the mitochondrion. RE3251, encoded by CYP27A1. PMID 9210654, 9660774.